A KEGG ortholog group

Reactions catalysed
* 3-Fumarylpyruvate + H2O <=> Fumarate + Pyruvate (R01085)

Pathways
* Tyrosine metabolism (map00350)
* Metabolic pathways (map01100)
* Microbial metabolism in diverse environments (map01120)

Functional classification
* Enzymes > 3. Hydrolases > 3.7  Acting on carbon-carbon bonds > 3.7.1  In ketonic substances > 3.7.1.20  3-fumarylpyruvate hydrolase

This ortholog is fumarylpyruvate hydrolase.
KEGG ortholog K16165
Symbol: nagK
EC: 3.7.1.20

Genes in model organisms
* Pseudomonas aeruginosa PAO1: PA2471

Cross-references
* COG: COG0179
* GO: 0034545

References
* Zhou NY et al. nag genes of Ralstonia (formerly Pseudomonas) sp. strain U2 encoding enzymes for gentisate catabolism. J Bacteriol 183:700-8 (2001) PMID:11133965
